apo-[aequorin] (cpd42772) in ModelSEED biochemistry

Consumed in:
- O2 + 3 Ca2+ + Oplophorus luciferin + apo-[aequorin] <=> CO2 + [excited state blue fluorescent protein] (rxn49653)
- Oplophorus luciferin + apo-[aequorin] <=> apo-[aequorin]--coelenterazine (rxn53984)